GNPNAT1 (glucosamine-phosphate N-acetyltransferase 1)
Signalling relations curated in SPIKE. Organism: Homo sapiens.

Interacts with: GNPNAT1 [PMID 18675810]; GNPNAT1 [PMID 18675810]; KPNA6 (IP) [PMID 16713569]; KPNA5 (IP) [PMID 16713569]; KLHL8 (IP) [PMID 16713569]; PSMA3 (IP) [PMID 16713569]